MNXR180981: quinate dehydrogenase (quinone)

Reaction: 2-demethylmenaquinone-8 + L-quinate = 2-demethylmenaquinol-8 + 3-dehydroquinate
Mass and charge balanced.
Compounds:
- 2-demethylmenaquinone-8 (MNXM2178; chebi:48455), C50H70O2, charge 0, SMILES CC(C)=CCC/C(C)=C/CC/C(C)=C/CC/C(C)=C/CC/C(C)=C/CC/C(C)=C/CC/C(C)=C/CC/C(C)=C/CC1=CC(=O)C2=CC=CC=C2C1=O
- L-quinate (MNXM736788; chebi:29751), C7H11O6, charge -1, SMILES O=C([O-])[C@]1(O)C[C@@H](O)[C@@H](O)[C@H](O)C1
- 2-demethylmenaquinol-8 (MNXM558; chebi:61873), C50H72O2, charge 0, SMILES CC(C)=CCC/C(C)=C/CC/C(C)=C/CC/C(C)=C/CC/C(C)=C/CC/C(C)=C/CC/C(C)=C/CC/C(C)=C/CC1=CC(O)=C2C=CC=CC2=C1O
- 3-dehydroquinate (MNXM736874; chebi:32364), C7H9O6, charge -1, SMILES O=C1C[C@@](O)(C(=O)[O-])C[C@@H](O)[C@@H]1O
EC numbers: 1.1.5.8 (quinate/shikimate dehydrogenase (quinone))

The same reaction in each source database:
- ModelSEED rxn35594 (quinate dehydrogenase (quinone); 1.1.99.25-RXN.c.metaexp.CPD-12115_DEMETHYLMENAQUINONE; NAD(P)+-independent quinate dehydrogenase; quinate:pyrroloquinoline-quinone 5-oxidoreductase; quinate:quinol 3-oxidoreductase): Quinate + 2-Demethylmenaquinone 8 = 5-Dehydroquinate + 2-Demethylmenaquinol 8
- ModelSEED rxn35601 (quinate dehydrogenase (quinone); 1.1.99.25-RXN.e.metaexp.CPD-12115_DEMETHYLMENAQUINONE; NAD(P)+-independent quinate dehydrogenase; quinate:pyrroloquinoline-quinone 5-oxidoreductase; quinate:quinol 3-oxidoreductase): Quinate + 2-Demethylmenaquinone 8 = 5-Dehydroquinate + 2-Demethylmenaquinol 8
